Subunit: TRNT1
Organism: Homo sapiens

Complexes listed under this subunit:
1. TRNT1 x2 [PDB; PDB:4x4w, PDB:1ou5]